Type: complex
Organism: Homo sapiens

Curated causal relations that act on it:
PAX7 (Paired box protein Pax-7) up-regulates [this complex] by binding.
  Evidence (PMID 22863532; Homo sapiens, satellite cell, muscle, skeletal muscle): Carm1 specifically methylates multiple arginines in the n-terminus of pax7. Methylated pax7 directly binds the c-terminal cleavage forms of the trithorax proteins mll1/2 resulting in the recruitment of the ash2l:mll1/2:wdr5:rbbp5 histone h3k4 methyltransferase complex to regulatory enhancers and the proximal promoter of myf5.

KMT2A (Histone-lysine N-methyltransferase 2A) is a component of [this complex].
  Evidence (PMID 24680668; Homo sapiens): The mixed lineage leukemia-1 (mll1) enzyme is a histone h3 lysine 4 (h3k4) monomethyltransferase and has served as a paradigm for understanding the mechanism of action of the human set1 family of enzymes that include mll1_Mll4 and setd1a,b. Dimethylation of h3k4 requires a sub-complex including wrad (wdr5, rbbp5, ash2l, and dpy-30), which binds to each set1 family member forming a minimal core complex that is required for multiple lysine methylation.

MLL/SET subcomplex (complex: RBBP5, DPY30, SETD1B, Set1-Ash2 HMT complex) is a component of [this complex].
  Evidence (PMID 24680668; Homo sapiens): The mixed lineage leukemia-1 (mll1) enzyme is a histone h3 lysine 4 (h3k4) monomethyltransferase and has served as a paradigm for understanding the mechanism of action of the human set1 family of enzymes that include mll1_Mll4 and setd1a,b. Dimethylation of h3k4 requires a sub-complex including wrad (wdr5, rbbp5, ash2l, and dpy-30), which binds to each set1 family member forming a minimal core complex that is required for multiple lysine methylation.

Regulated entity: MLL1 complex
Identifier: SIGNOR-C89
Members: KMT2A, MLL/SET subcomplex